# PKN1
Type: protein
Organism: Homo sapiens
Identifier: Q16512
Protein name: Serine/threonine-protein kinase N1

Targets:
- PKN1 up-regulates AR by phosphorylation. PMID 17251915
- PKN1 up-regulates MAP3K20 by phosphorylation. PMID 17251915
- PKN1 up-regulates MAPK14 by phosphorylation. PMID 17251915
- PKN1 up-regulates PGM1 by phosphorylation at Thr467. PMID 15378030
- PKN1 up-regulates the activity of PKN1 by phosphorylation at Thr531, Thr64, Ser374. PMID 10467162
- PKN1 up-regulates RAF1 by phosphorylation at Ser339, Ser338. PMID 15849194, PMID 11733498
- PKN1 up-regulates SNAI1 by phosphorylation at Ser246. PMID 15833848
- PKN1 down-regulates ARHGEF2 by phosphorylation at Ser886. PMID 14970201
- PKN1 down-regulates the activity of EGFR by phosphorylation at Thr678. PMID 21749319
- PKN1 down-regulates FOXO (protein family) by phosphorylation at Ser256. PMID 12560069
- PKN1 down-regulates FOXO1 by phosphorylation at Ser256. PMID 12560069
- PKN1 down-regulates MAPT by phosphorylation at Ser637. PMID 11104762
- PKN1 down-regulates the activity of MARCKS by phosphorylation at Ser159, Ser170, Ser163. PMID 8557118
- PKN1 down-regulates the activity of MEFV by phosphorylation at Ser208, Ser242. PMID 27270401
- PKN1 down-regulates the activity of MRTFA by phosphorylation. PMID 31564129
- PKN1 acts, with unknown effect, on CDC25C by phosphorylation at Ser216. PMID 15791647
- PKN1 acts, with unknown effect, on MARCKS by phosphorylation at Ser170, Ser159, Ser163. PMID 8557118